Organism: Escherichia coli K-12 MG1655

## Pathways
phospholipid biosynthesis CL(16:0/17:0cycw7c/14:0/17:0cycw7c) (PW001339); phospholipid biosynthesis CL(16:0/17:0cycw7c/16:0/14:0) (PW001342); phospholipid biosynthesis CL(16:0/17:0cycw7c/16:0/17:0cycw7c) (PW001343); phospholipid biosynthesis CL(16:0/17:0cycw7c/16:1(9Z)/16:1(9Z)) (PW001344); phospholipid biosynthesis CL(16:0/17:0cycw7c/16:1(9Z)/17:0cycw7c) (PW001345); phospholipid biosynthesis CL(16:0/17:0cycw7c/17:0cycw7c/14:0) (PW001346); phospholipid biosynthesis CL(16:0/17:0cycw7c/17:0cycw7c/16:1(9Z)) (PW001347); phospholipid biosynthesis CL(16:0/17:0cycw7c/17:0cycw7c/17:0cycw7c) (PW001351); phospholipid biosynthesis CL(16:0/17:0cycw7c/17:0cycw7c/18:1(9Z)) (PW001348); phospholipid biosynthesis CL(16:0/17:0cycw7c/17:0cycw7c/19:0cycv8c) (PW001349); phospholipid biosynthesis CL(16:0/17:0cycw7c/18:1(9Z)/17:0cycw7c) (PW001350); phospholipid biosynthesis CL(16:0/17:0cycw7c/18:1(9Z)/18:1(9Z)) (PW001352); phospholipid biosynthesis CL(16:0/17:0cycw7c/19:0cycv8c/17:0cycw7c) (PW001353); phospholipid biosynthesis CL(16:0/17:0cycw7c/19:0cycv8c/19:0cycv8c) (PW001354); phospholipid biosynthesis CL(16:0/18:1(9Z)/14:0/14:0) (PW001355); phospholipid biosynthesis CL(16:0/18:1(9Z)/14:0/16:0) (PW001356); phospholipid biosynthesis CL(16:0/18:1(9Z)/14:0/18:1(9Z)) (PW001357); phospholipid biosynthesis CL(16:0/18:1(9Z)/16:0/14:0) (PW001358); phospholipid biosynthesis CL(16:0/18:1(9Z)/16:0/17:0cycw7c) (PW001359); phospholipid biosynthesis CL(16:0/18:1(9Z)/16:0/18:1(9Z)) (PW001360); phospholipid biosynthesis CL(16:0/18:1(9Z)/16:0/19:0cycv8c) (PW001361); phospholipid biosynthesis CL(16:0/18:1(9Z)/16:1(9Z)/16:1(9Z)) (PW001362); phospholipid biosynthesis CL(16:0/18:1(9Z)/16:1(9Z)/18:1(9Z)) (PW001363); phospholipid biosynthesis CL(16:0/18:1(9Z)/17:0cycw7c/16:0) (PW001364); phospholipid biosynthesis CL(16:0/18:1(9Z)/17:0cycw7c/17:0cycw7c) (PW001365); phospholipid biosynthesis CL(16:0/18:1(9Z)/17:0cycw7c/18:1(9Z)) (PW001366); phospholipid biosynthesis CL(16:0/18:1(9Z)/18:1(9Z)/14:0) (PW001367); phospholipid biosynthesis CL(16:0/18:1(9Z)/18:1(9Z)/16:0) (PW001368); phospholipid biosynthesis CL(16:0/18:1(9Z)/18:1(9Z)/16:1(9Z)) (PW001369); phospholipid biosynthesis CL(16:0/18:1(9Z)/18:1(9Z)/17:0cycw7c) (PW001370); phospholipid biosynthesis CL(16:0/18:1(9Z)/18:1(9Z)/18:1(9Z)) (PW001371); phospholipid biosynthesis CL(16:0/18:1(9Z)/18:1(9Z)/19:0cycv8c) (PW001378); phospholipid biosynthesis CL(16:0/18:1(9Z)/19:0cycv8c/16:0) (PW001379); phospholipid biosynthesis CL(16:0/18:1(9Z)/19:0cycv8c/18:1(9Z)) (PW001380); phospholipid biosynthesis CL(16:0/18:1(9Z)/19:0cycv8c/19:0cycv8c) (PW001381); phospholipid biosynthesis CL(16:0/19:0cycv8c/14:0/14:0) (PW001382); phospholipid biosynthesis CL(16:0/19:0cycv8c/14:0/16:0) (PW001389); phospholipid biosynthesis CL(16:0/19:0cycv8c/14:0/19:0cycv8c) (PW001390); phospholipid biosynthesis CL(16:0/19:0cycv8c/16:0/14:0) (PW001391); phospholipid biosynthesis CL(16:0/19:0cycv8c/16:0/17:0cycw7c) (PW001392); phospholipid biosynthesis CL(16:0/19:0cycv8c/16:1(9Z)/16:1(9Z)) (PW001393); phospholipid biosynthesis CL(16:0/19:0cycv8c/16:1(9Z)/19:0cycv8c) (PW001398); phospholipid biosynthesis CL(16:0/19:0cycv8c/17:0cycw7c/16:0) (PW001399); phospholipid biosynthesis CL(16:0/19:0cycv8c/17:0cycw7c/17:0cycw7c) (PW001400); phospholipid biosynthesis CL(16:0/19:0cycv8c/17:0cycw7c/19:0cycv8c) (PW001401); phospholipid biosynthesis CL(16:0/19:0cycv8c/18:1(9Z)/18:1(9Z)) (PW001402); phospholipid biosynthesis CL(16:0/19:0cycv8c/18:1(9Z)/19:0cycv8c) (PW001409); phospholipid biosynthesis CL(16:0/19:0cycv8c/19:0cycv8c/14:0) (PW001410); phospholipid biosynthesis CL(16:0/19:0cycv8c/19:0cycv8c/16:1(9Z)) (PW001411); phospholipid biosynthesis CL(16:0/19:0cycv8c/19:0cycv8c/17:0cycw7c) (PW001412); phospholipid biosynthesis CL(16:0/19:0cycv8c/19:0cycv8c/18:1(9Z)) (PW001413); phospholipid biosynthesis CL(16:1(9Z)/14:0/14:0/16:1(9Z)) (PW001416); phospholipid biosynthesis CL(16:1(9Z)/14:0/14:0/18:1(9Z)) (PW001417); phospholipid biosynthesis CL(16:1(9Z)/14:0/14:0/19:0cycv8c) (PW001418); phospholipid biosynthesis CL(16:1(9Z)/14:0/16:1(9Z)/14:0) (PW001419); phospholipid biosynthesis CL(16:1(9Z)/14:0/17:0cycw7c/17:0cycw7c) (PW001421); phospholipid biosynthesis CL(16:1(9Z)/14:0/18:1(9Z)/14:0) (PW001425); phospholipid biosynthesis CL(16:1(9Z)/14:0/18:1(9Z)/18:1(9Z)) (PW001427); phospholipid biosynthesis CL(16:1(9Z)/14:0/19:0cycv8c/14:0) (PW001429); phospholipid biosynthesis CL(16:1(9Z)/14:0/19:0cycv8c/19:0cycv8c) (PW001430); phospholipid biosynthesis CL(16:1(9Z)/15:0cyclo/14:0/15:0cyclo) (PW001431); phospholipid biosynthesis CL(16:1(9Z)/15:0cyclo/14:0/16:1(9Z)) (PW001437); phospholipid biosynthesis CL(16:1(9Z)/15:0cyclo/15:0cyclo/14:0) ) (PW001724); phospholipid biosynthesis CL(16:1(9Z)/15:0cyclo/15:0cyclo/17:0cycw7c) (PW001440); phospholipid biosynthesis CL(16:1(9Z)/15:0cyclo/15:0cyclo/18:1(9Z)) (PW001441); phospholipid biosynthesis CL(16:1(9Z)/15:0cyclo/15:0cyclo/19:0cycv8c) (PW001442); phospholipid biosynthesis CL(16:1(9Z)/15:0cyclo/16:0/16:1(9Z)) (PW001449); phospholipid biosynthesis CL(16:1(9Z)/15:0cyclo/16:1(9Z)/14:0) (PW001450); phospholipid biosynthesis CL(16:1(9Z)/15:0cyclo/16:1(9Z)/15:0cyclo) (PW001451); phospholipid biosynthesis CL(16:1(9Z)/15:0cyclo/16:1(9Z)/16:0) (PW001452); phospholipid biosynthesis CL(16:1(9Z)/15:0cyclo/16:1(9Z)/16:1(9Z)) (PW001453); phospholipid biosynthesis CL(16:1(9Z)/15:0cyclo/16:1(9Z)/18:1(9Z)) (PW001455); phospholipid biosynthesis CL(16:1(9Z)/15:0cyclo/16:1(9Z)/19:0cycv8c) (PW001456); phospholipid biosynthesis CL(16:1(9Z)/15:0cyclo/17:0cycw7c/15:0cyclo) (PW001457); phospholipid biosynthesis CL(16:1(9Z)/15:0cyclo/17:0cycw7c/16:1(9Z)) (PW001458); phospholipid biosynthesis CL(16:1(9Z)/15:0cyclo/17:0cycw7c/17:0cycw7c) (PW001459); phospholipid biosynthesis CL(16:1(9Z)/15:0cyclo/18:1(9Z)/15:0cyclo) (PW001460); phospholipid biosynthesis CL(16:1(9Z)/15:0cyclo/18:1(9Z)/16:1(9Z)) (PW001461); phospholipid biosynthesis CL(16:1(9Z)/15:0cyclo/18:1(9Z)/18:1(9Z)) (PW001462); phospholipid biosynthesis CL(16:1(9Z)/15:0cyclo/19:0cycv8c/15:0cyclo) (PW001463); phospholipid biosynthesis CL(16:1(9Z)/15:0cyclo/19:0cycv8c/16:1(9Z)) (PW001468); phospholipid biosynthesis CL(16:1(9Z)/15:0cyclo/19:0cycv8c/19:0cycv8c) (PW001469); phospholipid biosynthesis CL(16:1(9Z)/16:0/14:0/14:0) (PW001470); phospholipid biosynthesis CL(16:1(9Z)/16:0/14:0/16:0) (PW001471); phospholipid biosynthesis CL(16:1(9Z)/16:0/14:0/16:1(9Z)) (PW001472); phospholipid biosynthesis CL(16:1(9Z)/16:0/16:0/14:0) (PW001477); phospholipid biosynthesis CL(16:1(9Z)/16:0/16:0/17:0cycw7c) (PW001478); phospholipid biosynthesis CL(16:1(9Z)/16:0/16:0/18:1(9Z)) (PW001479); phospholipid biosynthesis CL(16:1(9Z)/16:0/16:0/19:0cycv8c) (PW001480); phospholipid biosynthesis CL(16:1(9Z)/16:0/16:1(9Z)/14:0) (PW001481); phospholipid biosynthesis CL(16:1(9Z)/16:0/16:1(9Z)/16:0) (PW001486); phospholipid biosynthesis CL(16:1(9Z)/16:0/16:1(9Z)/16:1(9Z)) (PW001487); phospholipid biosynthesis CL(16:1(9Z)/16:0/16:1(9Z)/17:0cycw7c) (PW001488); phospholipid biosynthesis CL(16:1(9Z)/16:0/16:1(9Z)/18:1(9Z)) (PW001489); phospholipid biosynthesis CL(16:1(9Z)/16:0/16:1(9Z)/19:0cycv8c) (PW001490); phospholipid biosynthesis CL(16:1(9Z)/16:0/17:0cycw7c/16:0) (PW001491); phospholipid biosynthesis CL(16:1(9Z)/16:0/17:0cycw7c/16:1(9Z)) (PW001496); phospholipid biosynthesis CL(16:1(9Z)/16:0/17:0cycw7c/17:0cycw7c) (PW001497); phospholipid biosynthesis CL(16:1(9Z)/16:0/18:1(9Z)/16:0) (PW001501); phospholipid biosynthesis CL(16:1(9Z)/16:0/18:1(9Z)/16:1(9Z)) (PW001503); phospholipid biosynthesis CL(16:1(9Z)/16:0/18:1(9Z)/18:1(9Z)) (PW001504); phospholipid biosynthesis CL(16:1(9Z)/16:0/19:0cycv8c/16:0) (PW001505); phospholipid biosynthesis CL(16:1(9Z)/16:0/19:0cycv8c/16:1(9Z)) (PW001508); phospholipid biosynthesis CL(16:1(9Z)/16:0/19:0cycv8c/19:0cycv8c) (PW001509); phospholipid biosynthesis CL(16:1(9Z)/16:1(9Z)/14:0/14:0) (PW001510); phospholipid biosynthesis CL(16:1(9Z)/16:1(9Z)/14:0/15:0cyclo) (PW001511); phospholipid biosynthesis CL(16:1(9Z)/16:1(9Z)/14:0/16:0) (PW001512); phospholipid biosynthesis CL(16:1(9Z)/16:1(9Z)/14:0/16:1(9Z)) (PW001513); phospholipid biosynthesis CL(16:1(9Z)/16:1(9Z)/14:0/17:0cycw7c) (PW001520); phospholipid biosynthesis CL(16:1(9Z)/16:1(9Z)/14:0/18:1(9Z)) (PW001521); phospholipid biosynthesis CL(16:1(9Z)/16:1(9Z)/14:0/19:0cycv8c) (PW001522); phospholipid biosynthesis CL(16:1(9Z)/16:1(9Z)/16:1(9Z)/14:0) (PW001523); phospholipid biosynthesis CL(16:1(9Z)/16:1(9Z)/16:1(9Z)/17:0cycw7c) (PW001524); phospholipid biosynthesis CL(16:1(9Z)/16:1(9Z)/16:1(9Z)/18:1(9Z)) (PW001525); phospholipid biosynthesis CL(16:1(9Z)/16:1(9Z)/16:1(9Z)/19:0cycv8c) (PW001526); phospholipid biosynthesis CL(16:1(9Z)/16:1(9Z)/17:0cycw7c/14:0) (PW001535); phospholipid biosynthesis CL(16:1(9Z)/16:1(9Z)/17:0cycw7c/15:0cyclo) (PW001536); phospholipid biosynthesis CL(16:1(9Z)/16:1(9Z)/17:0cycw7c/16:0) (PW001537); phospholipid biosynthesis CL(16:1(9Z)/16:1(9Z)/17:0cycw7c/16:1(9Z)) (PW001538); phospholipid biosynthesis CL(16:1(9Z)/16:1(9Z)/17:0cycw7c/17:0cycw7c) (PW001539); phospholipid biosynthesis CL(16:1(9Z)/16:1(9Z)/17:0cycw7c/18:1(9Z)) (PW001542); phospholipid biosynthesis CL(16:1(9Z)/16:1(9Z)/17:0cycw7c/19:0cycv8c) (PW001543); phospholipid biosynthesis CL(16:1(9Z)/16:1(9Z)/18:1(9Z)/14:0) (PW001544); phospholipid biosynthesis CL(16:1(9Z)/16:1(9Z)/18:1(9Z)/15:0cyclo) (PW001545); phospholipid biosynthesis CL(16:1(9Z)/16:1(9Z)/18:1(9Z)/16:0) (PW001546); phospholipid biosynthesis CL(16:1(9Z)/16:1(9Z)/18:1(9Z)/16:1(9Z)) (PW001547); phospholipid biosynthesis CL(16:1(9Z)/16:1(9Z)/18:1(9Z)/17:0cycw7c) (PW001548); phospholipid biosynthesis CL(16:1(9Z)/16:1(9Z)/18:1(9Z)/18:1(9Z)) (PW001549); phospholipid biosynthesis CL(16:1(9Z)/16:1(9Z)/18:1(9Z)/19:0cycv8c) (PW001550); phospholipid biosynthesis CL(16:1(9Z)/16:1(9Z)/19:0cycv8c/14:0) (PW001551); phospholipid biosynthesis CL(16:1(9Z)/16:1(9Z)/19:0cycv8c/15:0cyclo) (PW001552); phospholipid biosynthesis CL(16:1(9Z)/16:1(9Z)/19:0cycv8c/16:0) (PW001553); phospholipid biosynthesis CL(16:1(9Z)/16:1(9Z)/19:0cycv8c/16:1(9Z)) (PW001554); phospholipid biosynthesis CL(16:1(9Z)/16:1(9Z)/19:0cycv8c/17:0cycw7c) (PW001555); phospholipid biosynthesis CL(16:1(9Z)/16:1(9Z)/19:0cycv8c/18:1(9Z)) (PW001556); phospholipid biosynthesis CL(16:1(9Z)/16:1(9Z)/19:0cycv8c/19:0cycv8c) (PW001557); phospholipid biosynthesis CL(16:1(9Z)/17:0cycw7c/14:0/16:1(9Z)) (PW001558); phospholipid biosynthesis CL(16:1(9Z)/17:0cycw7c/14:0/17:0cycw7c) (PW001559); phospholipid biosynthesis CL(16:1(9Z)/17:0cycw7c/16:1(9Z)/14:0) (PW001560); phospholipid biosynthesis CL(16:1(9Z)/17:0cycw7c/16:1(9Z)/17:0cycw7c) (PW001561); phospholipid biosynthesis CL(16:1(9Z)/17:0cycw7c/17:0cycw7c/14:0) (PW001562); phospholipid biosynthesis CL(16:1(9Z)/17:0cycw7c/17:0cycw7c/16:1(9Z)) (PW001563); phospholipid biosynthesis CL(16:1(9Z)/17:0cycw7c/17:0cycw7c/17:0cycw7c) (PW001564); phospholipid biosynthesis CL(16:1(9Z)/17:0cycw7c/17:0cycw7c/18:1(9Z)) (PW001565); phospholipid biosynthesis CL(16:1(9Z)/17:0cycw7c/17:0cycw7c/19:0cycv8c) (PW001566); phospholipid biosynthesis CL(16:1(9Z)/17:0cycw7c/18:1(9Z)/17:0cycw7c) (PW001567); phospholipid biosynthesis CL(16:1(9Z)/17:0cycw7c/18:1(9Z)/18:1(9Z)) (PW001568); phospholipid biosynthesis CL(16:1(9Z)/17:0cycw7c/19:0cycv8c/17:0cycw7c) (PW001569); phospholipid biosynthesis CL(16:1(9Z)/17:0cycw7c/19:0cycv8c/19:0cycv8c) (PW001570); phospholipid biosynthesis CL(16:1(9Z)/18:1(9Z)/14:0/14:0) (PW001571); phospholipid biosynthesis CL(16:1(9Z)/18:1(9Z)/14:0/16:1(9Z)) (PW001572); phospholipid biosynthesis CL(16:1(9Z)/18:1(9Z)/14:0/18:1(9Z)) (PW001573); phospholipid biosynthesis CL(16:1(9Z)/18:1(9Z)/16:1(9Z)/14:0) (PW001574); phospholipid biosynthesis CL(16:1(9Z)/18:1(9Z)/16:1(9Z)/17:0cycw7c) (PW001575); phospholipid biosynthesis CL(16:1(9Z)/18:1(9Z)/16:1(9Z)/18:1(9Z)) (PW001576); phospholipid biosynthesis CL(16:1(9Z)/18:1(9Z)/16:1(9Z)/19:0cycv8c) (PW001589); phospholipid biosynthesis CL(16:1(9Z)/18:1(9Z)/17:0cycw7c/16:1(9Z)) (PW001590); phospholipid biosynthesis CL(16:1(9Z)/18:1(9Z)/17:0cycw7c/17:0cycw7c) (PW001591); phospholipid biosynthesis CL(16:1(9Z)/18:1(9Z)/17:0cycw7c/18:1(9Z)) (PW001592); phospholipid biosynthesis CL(16:1(9Z)/18:1(9Z)/18:1(9Z)/14:0) (PW001593); phospholipid biosynthesis CL(16:1(9Z)/18:1(9Z)/18:1(9Z)/16:1(9Z)) (PW001602); phospholipid biosynthesis CL(16:1(9Z)/18:1(9Z)/18:1(9Z)/17:0cycw7c) (PW001603); phospholipid biosynthesis CL(16:1(9Z)/18:1(9Z)/18:1(9Z)/18:1(9Z)) (PW001604); phospholipid biosynthesis CL(16:1(9Z)/18:1(9Z)/18:1(9Z)/19:0cycv8c) (PW001605); phospholipid biosynthesis CL(16:1(9Z)/18:1(9Z)/19:0cycv8c/16:1(9Z)) (PW001606); phospholipid biosynthesis CL(16:1(9Z)/18:1(9Z)/19:0cycv8c/18:1(9Z)) (PW001611); phospholipid biosynthesis CL(16:1(9Z)/18:1(9Z)/19:0cycv8c/19:0cycv8c) (PW001614); phospholipid biosynthesis CL(16:1(9Z)/19:0cycv8c/14:0/14:0) (PW001615); phospholipid biosynthesis CL(16:1(9Z)/19:0cycv8c/14:0/16:1(9Z)) (PW001616); phospholipid biosynthesis CL(16:1(9Z)/19:0cycv8c/14:0/19:0cycv8c) (PW001617); phospholipid biosynthesis CL(16:1(9Z)/19:0cycv8c/16:1(9Z)/14:0) (PW001624); phospholipid biosynthesis CL(16:1(9Z)/19:0cycv8c/16:1(9Z)/17:0cycw7c) (PW001625); phospholipid biosynthesis CL(16:1(9Z)/19:0cycv8c/16:1(9Z)/19:0cycv8c) (PW001626); phospholipid biosynthesis CL(16:1(9Z)/19:0cycv8c/17:0cycw7c/16:1(9Z)) (PW001627); phospholipid biosynthesis CL(16:1(9Z)/19:0cycv8c/17:0cycw7c/17:0cycw7c) (PW001628); phospholipid biosynthesis CL(16:1(9Z)/19:0cycv8c/17:0cycw7c/19:0cycv8c) (PW001631); phospholipid biosynthesis CL(16:1(9Z)/19:0cycv8c/18:1(9Z)/18:1(9Z)) (PW001636); phospholipid biosynthesis CL(16:1(9Z)/19:0cycv8c/18:1(9Z)/19:0cycv8c) (PW001637); phospholipid biosynthesis CL(16:1(9Z)/19:0cycv8c/19:0cycv8c/14:0) (PW001639); phospholipid biosynthesis CL(16:1(9Z)/19:0cycv8c/19:0cycv8c/16:1(9Z)) (PW001641); phospholipid biosynthesis CL(16:1(9Z)/19:0cycv8c/19:0cycv8c/17:0cycw7c) (PW001642); phospholipid biosynthesis CL(16:1(9Z)/19:0cycv8c/19:0cycv8c/18:1(9Z)) (PW001643); phospholipid biosynthesis CL(17:0cycw7c/15:0cyclo/14:0/14:0) (PW001650); phospholipid biosynthesis CL(17:0cycw7c/15:0cyclo/14:0/17:0cycw7c) (PW001651); phospholipid biosynthesis CL(17:0cycw7c/15:0cyclo/16:0/17:0cycw7c) (PW001652); phospholipid biosynthesis CL(17:0cycw7c/15:0cyclo/16:1(9Z)/17:0cycw7c) (PW001653); phospholipid biosynthesis CL(17:0cycw7c/15:0cyclo/17:0cycw7c/14:0) (PW001654); phospholipid biosynthesis CL(17:0cycw7c/15:0cyclo/17:0cycw7c/15:0cyclo) (PW001655); phospholipid biosynthesis CL(17:0cycw7c/15:0cyclo/17:0cycw7c/16:0) (PW001656); phospholipid biosynthesis CL(17:0cycw7c/15:0cyclo/17:0cycw7c/16:1(9Z)) (PW001657); phospholipid biosynthesis CL(17:0cycw7c/15:0cyclo/17:0cycw7c/17:0cycw7c) (PW001658); phospholipid biosynthesis CL(17:0cycw7c/15:0cyclo/17:0cycw7c/18:1(9Z)) (PW001659); phospholipid biosynthesis CL(17:0cycw7c/15:0cyclo/17:0cycw7c/19:0cycv8c) (PW001660); phospholipid biosynthesis CL(17:0cycw7c/15:0cyclo/18:1(9Z)/17:0cycw7c) (PW001661); phospholipid biosynthesis CL(17:0cycw7c/15:0cyclo/19:0cycv8c/17:0cycw7c) (PW001662); phospholipid biosynthesis CL(17:0cycw7c/16:0/14:0/16:0) (PW001663); phospholipid biosynthesis CL(17:0cycw7c/16:0/14:0/17:0cycw7c) (PW001674); phospholipid biosynthesis CL(17:0cycw7c/16:0/16:0/14:0) (PW001675); phospholipid biosynthesis CL(17:0cycw7c/16:0/16:0/17:0cycw7c) (PW001676); phospholipid biosynthesis CL(17:0cycw7c/16:0/16:1(9Z)/17:0cycw7c) (PW001677)

Protein: CDP-diacylglycerol--glycerol-3-phosphate 3-phosphatidyltransferase (pgsA, b1912, UniProt P0ABF8); also called Phosphatidylglycerophosphate synthase, PGP synthase (part 3 of 3)